Possible Drosophila melanogaster genes, matched automatically to the figure's text: Eh, Jhe, Sp1, He

Caption: Degradative steps in JH III pathway. (a) JHEH promoter is inhibited by high titers of JH III and 20HE. During this time, JHEH is not synthesized. (b) After JH III is converted into JH IIIA (JH III acid) by JHE, the JHEH promoter is upregulated by TF Sp1, allowing the synthesis of JHEH, which converts JH IIIA into JH IIIAD (JH III acid diol).
Paper: Cloning and Characterization of Drosophila melanogaster Juvenile Hormone Epoxide Hydrolases (JHEH) and Their Promoters. Dov Borovsky, et al. Biomolecules. 2022 Jul;12(7):991. PMC9313241, F13
Pathway figure: Cloning and Characterization of Drosophila melanogaster Juvenile Hormone Epoxide Hydrolases (JHEH) and Their Promoters
